Reaction: PDHc E1 + Thiamine 2-thiothiazolone pyrophosphate <-> Enzyme-inhibitor complex (SABIO-RK)

Escherichia coli: pyruvate dehydrogenase (acetyl-transferring) (EC 1.2.4.1), aceE (P0AFG8). Source: Inhibition of the Escherichia coli pyruvate dehydrogenase complex E1 subunit and its tyrosine 177 variants by thiamin 2-thiazolone and thiamin 2-thiothiazolone diphosphates. Evidence for reversible tight-binding inhibition (PMID 11583990).
  - Thiamine 2-thiothiazolone pyrophosphate + PDHc E1 => Enzyme-inhibitor complex; Kd(Thiamine 2-thiothiazolone pyrophosphate) 1.13e-07 ± 3.5e-08 M, concentration(PDHc E1) 2.5e-07 M
  - Thiamine 2-thiothiazolone pyrophosphate + PDHc E1 => Enzyme-inhibitor complex; concentration(Thiamine 2-thiothiazolone pyrophosphate) 0 to 1e-06 M, Kd(Thiamine 2-thiothiazolone pyrophosphate) 5.2e-08 ± 7e-09 M, concentration(PDHc E1) 2.5e-07 M
  - PDHc E1 + Thiamine 2-thiothiazolone pyrophosphate => Enzyme-inhibitor complex; concentration(Thiamine 2-thiothiazolone pyrophosphate) 0 to 1e-06 M, Kd(Thiamine 2-thiothiazolone pyrophosphate) 2.9e-08 ± 4e-09 M, concentration(PDHc E1) 2.5e-07 M
  - Thiamine 2-thiothiazolone pyrophosphate + PDHc E1 => Enzyme-inhibitor complex; concentration(PDHc E1) 9e-06 M, concentration(Thiamine 2-thiothiazolone pyrophosphate) 4.9e-07 to 5e-05 M, Kd(Thiamine 2-thiothiazolone pyrophosphate) 4.5e-07 ± 2.58e-07 M
  - PDHc E1 + Thiamine 2-thiothiazolone pyrophosphate => Enzyme-inhibitor complex; concentration(Thiamine 2-thiothiazolone pyrophosphate) 4.9e-07 to 5e-05 M, concentration(PDHc E1) 9e-06 M, Kd(Thiamine 2-thiothiazolone pyrophosphate) 6.44e-07 ± 2.37e-07 M
  - Thiamine 2-thiothiazolone pyrophosphate + PDHc E1 => Enzyme-inhibitor complex; concentration(PDHc E1) 9e-06 M, Kd(Thiamine 2-thiothiazolone pyrophosphate) 3.65e-07 ± 1.03e-07 M, concentration(Thiamine 2-thiothiazolone pyrophosphate) 4.9e-07 to 5e-05 M